Enzyme: protein-S-isoprenylcysteine O-methyltransferase
EC 2.1.1.100
Class: Transferases > Transferring one-carbon groups > Methyltransferases
Systematic name: S-adenosyl-L-methionine:protein-C-terminal-S-farnesyl-L-cysteine O-methyltransferase
Also called: farnesyl cysteine C-terminal methyltransferase; farnesyl-protein carboxymethyltransferase; protein C-terminal farnesylcysteine O-methyltransferase; farnesylated protein C-terminal O-methyltransferase; isoprenylated protein methyltransferase; prenylated protein methyltransferase; protein S-farnesylcysteine C-terminal methyltransferase; S-farnesylcysteine methyltransferase; prenylcysteine carboxylmethyltransferase [misleading]; prenylcysteine carboxymethyltransferase [misleading]; prenylcysteine methyltransferase

Reaction:
  S-adenosyl-L-methionine + protein C-terminal S-farnesyl-L-cysteine = S-adenosyl-L-homocysteine + protein C-terminal S-farnesyl-L-cysteine methyl ester

Reactions in KEGG:
  S-Adenosyl-L-methionine + Protein C-terminal S-farnesyl-L-cysteine <=> S-Adenosyl-L-homocysteine + Protein C-terminal S-farnesyl-L-cysteine methyl ester (R04496)

Substrates:
  S-adenosyl-L-methionine; protein C-terminal S-farnesyl-L-cysteine

Products:
  S-adenosyl-L-homocysteine; protein C-terminal S-farnesyl-L-cysteine methyl ester

Pathways:
  Terpenoid backbone biosynthesis (map00900)
  Biosynthesis of secondary metabolites (map01110)

Comment:
  C-terminal S-geranylgeranylcysteine and S-geranylcysteine residues are also methylated, but more slowly.

Orthologs:
  protein-S-isoprenylcysteine O-methyltransferase (ICMT, STE14, K00587): human ICMT; budding yeast STE14; Arabidopsis ATSTE14B, STE14A

History:
  EC 2.1.1.100 created 1992 (EC 2.1.1.24 created 1972, modified 1983, modified 1989, part incorporated 1992)

References:
  Clarke S et al. Posttranslational modification of the Ha-ras oncogene protein: evidence for a third class of protein carboxyl methyltransferases. Proc Natl Acad Sci U S A 85:4643-7 (1988) PMID:3290900
  Ota IM and Clarke S. Enzymatic methylation of 23-29-kDa bovine retinal rod outer segment membrane proteins. Evidence for methyl ester formation at carboxyl-terminal cysteinyl residues. J Biol Chem 264:12879-84 (1989) PMID:2753892
  Stephenson RC and Clarke S. Identification of a C-terminal protein carboxyl methyltransferase in rat liver membranes utilizing a synthetic farnesyl cysteine-containing peptide substrate. J Biol Chem 265:16248-54 (1990) PMID:2398053
